PYHIN1 (pyrin and HIN domain family member 1)
Homo sapiens, CollecTRI2

Regulator class: candidate transcription cofactor
Content: signed links from curated resources and from text mining of abstracts (ExTRI2); counts in brackets are statements of an increase or a decrease

Activated targets (2):
- IL6 (interleukin 6): ExTRI2; PMID 32102850
- TNF (tumor necrosis factor): ExTRI2; PMID 32102850

Repressed targets (4):
- HDAC1 (histone deacetylase 1): ExTRI2, SIGNOR (0 up, 3 down); PMID 18247378, 35039991
- MDM2 (MDM2 proto-oncogene): ExTRI2; PMID 16479015
- PXN (paxillin): ExTRI2; PMID 34599264
- SERPINB5 (serpin family B member 5): ExTRI2, GOA (1 up, 1 down); PMID 18247378, 35039991
